MNXR169638: reaction in the MetaNetX namespace

Reaction: H(+) (MNXM1) + 12-oxo-20-hydroxy-leukotriene B4 (MNXM734274) + NADPH (MNXM738702) = NADP(+) (MNXM5) + 20-hydroxy-leukotriene B4 (MNXM727151)
Mass and charge balanced.
Compounds:
- H(+) (MNXM1; mnx:PROTON), H, charge 1, SMILES [H+]
- 12-oxo-20-hydroxy-leukotriene B4 (MNXM734274; chebi:133346), C20H29O5, charge -1, SMILES O=C([O-])CCC[C@H](O)/C=C\C=C\C=C\C(=O)C/C=C\CCCCCO
- NADPH (MNXM738702; chebi:57783), C21H26N7O17P3, charge -4, SMILES NC(=O)C1=CN([C@@H]2O[C@H](COP(=O)([O-])OP(=O)([O-])OC[C@H]3O[C@@H](N4C=NC5=C4N=CN=C5N)[C@H](OP(=O)([O-])[O-])[C@@H]3O)[C@@H](O)[C@H]2O)C=CC1
- NADP(+) (MNXM5; chebi:58349), C21H25N7O17P3, charge -3, SMILES NC(=O)C1=CC=C[N+]([C@@H]2O[C@H](COP(=O)([O-])OP(=O)([O-])OC[C@H]3O[C@@H](N4C=NC5=C4N=CN=C5N)[C@H](OP(=O)([O-])[O-])[C@@H]3O)[C@@H](O)[C@H]2O)=C1
- 20-hydroxy-leukotriene B4 (MNXM727151; chebi:57460), C20H31O5, charge -1, SMILES O=C([O-])CCC[C@H](O)/C=C\C=C\C=C\[C@H](O)C/C=C\CCCCCO

The same reaction in each source database:
- Rhea 51208: 20-hydroxy-leukotriene B4 + NADP(+) = 12-oxo-20-hydroxy-leukotriene B4 + NADPH + H(+)
